Regulon: HexR regulon
Organism: Pseudomonas mendocina ymp
Source: RegPrecise 3
Regulator type: Transcription factor
Regulation mode: repressor (activator)
Size: 9 genes in 5 operons
Method: comparative genomics reconstruction; positions are relative to the first gene's start codon
Biological process: Central carbohydrate metabolism
Effector: 2-keto-3-deoxy-6-phosphogluconate
Regulator family: RpiR
Regulator locus tag: Pmen_3144
Regulog: HexR - Pseudomonadaceae

Regulated operons:
- hexR. Site: ATGTTGT-(7)-ACAACAT at -138 (score 8.1). Genes: hexR (Pmen_3144): Central carbohydrate metabolism transcription regulator HexR, RpiR family.
- glk-gltR-gltS. Site: TTGTTGT-(8)-ACAACAA at -193 (score 7.7). Genes: glk (Pmen_1147): Glucokinase (EC 2.7.1.2); gltR (Pmen_1148): DNA-binding response regulator GltR, controls specific porins for the entry of glucose; gltS (Pmen_1149): Integral membrane sensor signal transduction histidine kinase (EC 2.7.13.3), glucose catabolism cluster.
- gapA. Sites: TTGTATT-(4)-ACAAAAT at -97 (score 6.3); ATCTTGT-(7)-ACAACAA at -38 (score 7.5). Genes: gapA (Pmen_1311): NAD-dependent glyceraldehyde-3-phosphate dehydrogenase (EC 1.2.1.12).
- edd. Sites: TTGTTGT-(7)-ACAAGAT at -111 (score 7.5); ATtTTGT-(7)-ACAAaca at -50 (score 6.5). Genes: edd (Pmen_1312): Phosphogluconate dehydratase (EC 4.2.1.12).
- zwf-pgl-eda. Site: ATGTTGT-(7)-ACAACAT at -85 (score 8.1). Genes: zwf (Pmen_3143): Glucose-6-phosphate 1-dehydrogenase (EC 1.1.1.49); pgl (Pmen_3142): 6-phosphogluconolactonase (EC 3.1.1.31), eukaryotic type; eda (Pmen_3141): 4-Hydroxy-2-oxoglutarate aldolase (EC 4.1.3.16) / 2-dehydro-3-deoxyphosphogluconate aldolase (EC 4.1.2.14).
